A biochemical reaction

## Equation
dTDP-6-deoxy-D-allose + Mycinamicin VII <=> Mycinamicin VI + dTDP

## Compounds
dTDP (C00363, C10H16N2O11P2)
dTDP-6-deoxy-D-allose (C11912, C16H26N2O15P2)
Mycinamicin VI (C15682, C35H57NO11)
Mycinamicin VII (C15683, C29H47NO7)

## Substrate-product pairs
dTDP / dTDP-6-deoxy-D-allose (RC00005)
Mycinamicin VI / Mycinamicin VII (RC00059)

## Pathways
Biosynthesis of 12-, 14- and 16-membered macrolides (map00522)
Metabolic pathways (map01100)
Biosynthesis of secondary metabolites (map01110)

## Modules
Mycinamicin biosynthesis, malonyl-CoA + methylmalonyl-CoA => protomycinolide IV => mycinamicin II (M00934)

This reaction is dTDP-6-deoxy-alpha-D-allose:mycinamicin-VII 21-O-6-deoxy-beta-D-allosyltransferase.
KEGG reaction R10874

## Enzymes
(EC 2.4.1.-)

## Orthologs
mycinamicin VII 6-deoxyallosyltransferase (mycD, K24531)
